EC 1.17.7.4: 4-hydroxy-3-methylbut-2-enyl diphosphate reductase

Reaction catalysed:
- isopentenyl diphosphate + 2 oxidized [2Fe-2S]-[ferredoxin] + H2O = (2E)-4-hydroxy-3-methylbut-2-enyl diphosphate + 2 reduced [2Fe-2S]-[ferredoxin] + 2 H(+)
- dimethylallyl diphosphate + 2 oxidized [2Fe-2S]-[ferredoxin] + H2O = (2E)-4-hydroxy-3-methylbut-2-enyl diphosphate + 2 reduced [2Fe-2S]-[ferredoxin] + 2 H(+)
Other names: (E)-4-hydroxy-3-methylbut-2-en-1-yl diphosphate reductase; HMBPP reductase
Comments:
- Forms a system with a ferredoxin or a flavodoxin and an NAD(P)H-dependent reductase.
- This is the last enzyme in the non-mevalonate pathway for isoprenoid biosynthesis.
- This pathway, also known as the 1-deoxy-D-xylulose 5-phosphate (DOXP) or as the 2-C-methyl-D-erythritol-4-phosphate (MEP) pathway, is found in most bacteria and in plant chloroplasts.
- The enzyme acts in the reverse direction, producing a 5:1 mixture of isopentenyl diphosphate and prenyl diphosphate.
- Formerly EC 1.17.1.2.
Class: Oxidoreductases (EC 1.-.-.-) > Acting on CH or CH2 groups (EC 1.17.-.-) > With an iron-sulfur protein as acceptor (EC 1.17.7.-)
Rhea reactions: isopentenyl diphosphate + 2 oxidized [2Fe-2S]-[ferredoxin] + H2O = (2E)-4-hydroxy-3-methylbut-2-enyl diphosphate + 2 reduced [2Fe-2S]-[ferredoxin] + 2 H(+) (RHEA:24488); dimethylallyl diphosphate + 2 oxidized [2Fe-2S]-[ferredoxin] + H2O = (2E)-4-hydroxy-3-methylbut-2-enyl diphosphate + 2 reduced [2Fe-2S]-[ferredoxin] + 2 H(+) (RHEA:24825)
Cofactors recorded on its proteins: [4Fe-4S] cluster (442)
Pathways recorded on its proteins:
- Isoprenoid biosynthesis; dimethylallyl diphosphate biosynthesis; dimethylallyl diphosphate from (2E)-4-hydroxy-3-methylbutenyl diphosphate (442)
- Isoprenoid biosynthesis; isopentenyl diphosphate biosynthesis via DXP pathway; isopentenyl diphosphate from 1-deoxy-D-xylulose 5-phosphate (442)

Swiss-Prot proteins (442 in 435 organisms):
- Acaryochloris marina (strain MBIC 11017): ispH (B0C4N8)
- Acidithiobacillus ferrooxidans (strain ATCC 23270 / DSM 14882 / CIP 104768 / NCIMB 8455) (Ferrobacillus ferrooxidans (strain ATCC 23270)): ispH (B7JBD6)
- Acidithiobacillus ferrooxidans (strain ATCC 53993 / BNL-5-31) (Leptospirillum ferrooxidans (ATCC 53993)): ispH (B5ERJ7)
- Acidothermus cellulolyticus (strain ATCC 43068 / DSM 8971 / 11B): ispH (A0LW20)
- Acinetobacter baumannii (strain AB0057): ispH (B7IAU0)
- Acinetobacter baumannii (strain AB307-0294): ispH (B7GVR1)
- Acinetobacter baumannii (strain ACICU): ispH (B2HZW3)
- Acinetobacter baumannii (strain ATCC 17978 / DSM 105126 / CIP 53.77 / LMG 1025 / NCDC KC755 / 5377): ispH (A3M9H2)
- Acinetobacter baumannii (strain AYE): ispH (B0V8K4)
- Acinetobacter baumannii (strain SDF): ispH (B0VQ53)
- Acinetobacter baylyi (strain ATCC 33305 / BD413 / ADP1): ispH (Q9RBJ0)
- Actinobacillus pleuropneumoniae serotype 3 (strain JL03): ispH (B0BRB3)
- Actinobacillus pleuropneumoniae serotype 5b (strain L20): ispH (A3N2G8)
- Actinobacillus pleuropneumoniae serotype 7 (strain AP76): ispH (B3GYK1)
- Actinobacillus succinogenes (strain ATCC 55618 / DSM 22257 / CCUG 43843 / 130Z): ispH (A6VQH8)
- Aeromonas hydrophila subsp. hydrophila (strain ATCC 7966 / DSM 30187 / BCRC 13018 / CCUG 14551 / JCM 1027 / KCTC 2358 / NCIMB 9240 / NCTC 8049): ispH (A0KG42)
- Aeromonas salmonicida (strain A449): ispH (A4SIX8)
- Agrobacterium fabrum (strain C58 / ATCC 33970) (Agrobacterium tumefaciens (strain C58)): ispH (P58673)
- Alcanivorax borkumensis (strain ATCC 700651 / DSM 11573 / NCIMB 13689 / SK2): ispH (Q0VSD8)
- Aliivibrio fischeri (strain ATCC 700601 / ES114) (Vibrio fischeri): ispH (Q5E7N1)
- Aliivibrio fischeri (strain MJ11) (Vibrio fischeri): ispH (B5FA63)
- Aliivibrio salmonicida (strain LFI1238) (Vibrio salmonicida (strain LFI1238)): ispH (B6ENC7)
- Alkaliphilus metalliredigens (strain QYMF): ispH (A6TRF9)
- Alkaliphilus oremlandii (strain OhILAs) (Clostridium oremlandii (strain OhILAs)): ispH (A8MFE2)
- Anaeromyxobacter sp. (strain Fw109-5): ispH (A7HCQ8)
- Anaeromyxobacter sp. (strain K): ispH (B4UEK4)
- Anaplasma marginale (strain Florida): ispH (B9KIX9)
- Anaplasma marginale (strain St. Maries): ispH (Q5PAE7)
- Anoxybacillus flavithermus (strain DSM 21510 / WK1): ispH (B7GH78)
- Aquifex aeolicus (strain VF5): ispH (O67625)
- Arabidopsis thaliana (Mouse-ear cress): ISPH (Q94B35)
- Aromatoleum aromaticum (strain DSM 19018 / LMG 30748 / EbN1) (Azoarcus sp. (strain EbN1)): ispH (Q5P224)
- Azoarcus olearius: ispH (A1K4R4)
- Azobacteroides pseudotrichonymphae genomovar. CFP2: ispH (B6YQB8)
- Azotobacter vinelandii (strain DJ / ATCC BAA-1303): ispH (C1DPH8)
- Bacillus anthracis: ispH (Q81LU9)
- Bacillus anthracis (strain A0248): ispH (C3P8J4)
- Bacillus anthracis (strain CDC 684 / NRRL 3495): ispH (C3LKW7)
- Bacillus cereus (strain 03BB102): ispH (C1ESI2)
- Bacillus cereus (strain AH187): ispH (B7HPI8)
- Bacillus cereus (strain AH820): ispH (B7JN13)
- Bacillus cereus (strain ATCC 10987 / NRS 248): ispH (Q730P8)
- Bacillus cereus (strain B4264): ispH (B7HCR2)
- Bacillus cereus (strain G9842): ispH (B7IYD9)
- Bacillus cereus (strain Q1): ispH (B9IY56)
- Bacillus cereus (strain ZK / E33L): ispH (Q634Q0)
- Bacillus cytotoxicus (strain DSM 22905 / CIP 110041 / 391-98 / NVH 391-98): ispH (A7GSY4)
- Bacillus licheniformis (strain ATCC 14580 / DSM 13 / JCM 2505 / CCUG 7422 / NBRC 12200 / NCIMB 9375 / NCTC 10341 / NRRL NRS-1264 / Gibson 46): ispH (Q65H97)
- Bacillus mycoides (strain KBAB4) (Bacillus weihenstephanensis): ispH (A9VHR7)
- Bacillus pumilus (strain SAFR-032): ispH (A8FFA1)
- Bacillus subtilis (strain 168): ispH (P54473)
- Bacillus thuringiensis (strain Al Hakam): ispH (A0RIR1)
- Bacillus thuringiensis subsp. konkukian (strain 97-27): ispH (Q6HDN0)
- Bacillus velezensis (strain DSM 23117 / BGSC 10A6 / LMG 26770 / FZB42) (Bacillus amyloliquefaciens subsp. plantarum): ispH (A7Z6T1)
- Bacteroides fragilis (strain ATCC 25285 / DSM 2151 / CCUG 4856 / JCM 11019 / LMG 10263 / NCTC 9343 / Onslow / VPI 2553 / EN-2): ispH (Q5L9K3)
- Bacteroides fragilis (strain YCH46): ispH (Q64PU1)
- Bacteroides thetaiotaomicron (strain ATCC 29148 / DSM 2079 / JCM 5827 / CCUG 10774 / NCTC 10582 / VPI-5482 / E50): ispH (Q8A625)
- Bartonella bacilliformis (strain ATCC 35685 / KC583 / Herrer 020/F12,63): ispH (A1URX2)
- Bartonella henselae (strain ATCC 49882 / DSM 28221 / CCUG 30454 / Houston 1) (Rochalimaea henselae): ispH (Q6G4C5)
- Bartonella quintana (strain Toulouse) (Rochalimaea quintana): ispH (Q6G0C9)
- Bartonella tribocorum (strain DSM 28219 / CCUG 45778 / CIP 105476 / IBS 506): ispH (A9IQQ9)
- Baumannia cicadellinicola subsp. Homalodisca coagulata: ispH (Q1LSS7)
- Beijerinckia indica subsp. indica (strain ATCC 9039 / DSM 1715 / NCIMB 8712): ispH (B2IED0)
- Bifidobacterium longum (strain NCC 2705): ispH (Q8G4L8)
- Blochmanniella pennsylvanica (strain BPEN): ispH (Q493S1)
- Bordetella bronchiseptica (strain ATCC BAA-588 / NCTC 13252 / RB50) (Alcaligenes bronchisepticus): ispH (Q7WHF2)
- Bordetella parapertussis (strain 12822 / ATCC BAA-587 / NCTC 13253): ispH (Q7W9B4)
- Bordetella pertussis (strain Tohama I / ATCC BAA-589 / NCTC 13251): ispH (Q7VYS2)
- Botryococcus braunii (Green alga): HDR (A0A2Z5WA18)
- Bradyrhizobium diazoefficiens (strain JCM 10833 / BCRC 13528 / IAM 13628 / NBRC 14792 / USDA 110): ispH1 (Q89UU5), ispH2 (Q89QW7)
- Brevibacillus brevis (strain 47 / JCM 6285 / NBRC 100599): ispH (C0ZL73)
- Brucella abortus (strain S19): ispH (B2S9W9)
- Brucella abortus biovar 1 (strain 9-941): ispH (Q57EP6)
- Brucella anthropi (strain ATCC 49188 / DSM 6882 / CCUG 24695 / JCM 21032 / LMG 3331 / NBRC 15819 / NCTC 12168 / Alc 37) (Ochrobactrum anthropi): ispH (A6WWG6)
- Brucella melitensis biotype 1 (strain ATCC 23456 / CCUG 17765 / NCTC 10094 / 16M): ispH (Q8YFR1)
- Brucella suis biovar 1 (strain 1330): ispH (Q8G257)
- Buchnera aphidicola subsp. Acyrthosiphon pisum (strain 5A): ispH (B8D8U8)
- Buchnera aphidicola subsp. Acyrthosiphon pisum (strain APS) (Acyrthosiphon pisum symbiotic bacterium): ispH (P57247)
- Buchnera aphidicola subsp. Acyrthosiphon pisum (strain Tuc7): ispH (B8D752)
- Buchnera aphidicola subsp. Schizaphis graminum (strain Sg): ispH (Q8K9Z4)
- Burkholderia mallei (strain ATCC 23344): ispH1 (Q629Z7), ispH2 (Q62HM8)
- Burkholderia pseudomallei (strain 1026b): ispH (I1WW99)
- Burkholderia pseudomallei (strain K96243): ispH1 (Q63WH0), ispH2 (P0DMK8)
- Caldanaerobacter subterraneus subsp. tengcongensis (strain DSM 15242 / JCM 11007 / NBRC 100824 / MB4) (Thermoanaerobacter tengcongensis): ispH (Q8RA76)
- Campylobacter concisus (strain 13826): ispH (A7ZCD0)
- Campylobacter curvus (strain 525.92): ispH (A7GXB5)
- Campylobacter fetus subsp. fetus (strain 82-40): ispH (A0RQC4)
- Campylobacter hominis (strain ATCC BAA-381 / DSM 21671 / CCUG 45161 / LMG 19568 / NCTC 13146 / CH001A): ispH (A7I0N0)
- Campylobacter jejuni (strain RM1221): ispH (Q5HUR4)
- Campylobacter jejuni subsp. doylei (strain ATCC BAA-1458 / RM4099 / 269.97): ispH (A7H3F3)
- Campylobacter jejuni subsp. jejuni serotype O:2 (strain ATCC 700819 / NCTC 11168): ispH (P0C632)
- Campylobacter jejuni subsp. jejuni serotype O:23/36 (strain 81-176): ispH (A1VZM8)
- Campylobacter jejuni subsp. jejuni serotype O:6 (strain 81116 / NCTC 11828): ispH (A8FLU3)
- Campylobacter lari (strain RM2100 / D67 / ATCC BAA-1060): ispH (B9KD74)
- Cannabis sativa (Hemp) (Marijuana): HDR (A0A7J6F8C5)
- Caulobacter vibrioides (strain ATCC 19089 / CIP 103742 / CB 15) (Caulobacter crescentus): ispH (Q9A345)
- Cereibacter sphaeroides (strain ATCC 17023 / DSM 158 / JCM 6121 / CCUG 31486 / LMG 2827 / NBRC 12203 / NCIMB 8253 / ATH 2.4.1.) (Rhodobacter sphaeroides): ispH (Q3J5X0)
- Cereibacter sphaeroides (strain ATCC 17025 / ATH 2.4.3) (Rhodobacter sphaeroides): ispH (A4WVQ4)
- Cereibacter sphaeroides (strain ATCC 17029 / ATH 2.4.9) (Rhodobacter sphaeroides): ispH (A3PGE9)
- Chelativorans sp. (strain BNC1): ispH (Q11KC7)
- Chlamydia abortus (strain DSM 27085 / S26/3) (Chlamydophila abortus): ispH (Q5L5D3)
- Chlamydia caviae (strain ATCC VR-813 / DSM 19441 / 03DC25 / GPIC) (Chlamydophila caviae): ispH (Q822D9)
- Chlamydia felis (strain Fe/C-56) (Chlamydophila felis): ispH (Q255J4)
- Chlamydia muridarum (strain MoPn / Nigg): ispH (Q9PL59)
- Chlamydia pneumoniae (Chlamydophila pneumoniae): ispH (Q9Z6P2)
- Chlamydia trachomatis serovar A (strain ATCC VR-571B / DSM 19440 / HAR-13): ispH (Q3KKH8)
- Chlamydia trachomatis serovar D (strain ATCC VR-885 / DSM 19411 / UW-3/Cx): ispH (O84867)
- Chlamydia trachomatis serovar L2 (strain ATCC VR-902B / DSM 19102 / 434/Bu): ispH (B0B991)
- Chlamydia trachomatis serovar L2b (strain UCH-1/proctitis): ispH (B0BAX0)
- Chlorobaculum parvum (strain DSM 263 / NCIMB 8327) (Chlorobium vibrioforme subsp. thiosulfatophilum): ispH (B3QQE0)
- Chlorobaculum tepidum (strain ATCC 49652 / DSM 12025 / NBRC 103806 / TLS) (Chlorobium tepidum): ispH (Q8KFN9)
- Chlorobium chlorochromatii (strain CaD3): ispH (Q3AT23)
- Chlorobium limicola (strain DSM 245 / NBRC 103803 / 6330): ispH (B3EFF5)
- Chlorobium luteolum (strain DSM 273 / BCRC 81028 / 2530) (Pelodictyon luteolum): ispH (Q3B241)
- Chlorobium phaeobacteroides (strain BS1): ispH (B3EM42)
- Chlorobium phaeobacteroides (strain DSM 266 / SMG 266 / 2430): ispH (A1BDJ5)
- Chlorobium phaeovibrioides (strain DSM 265 / 1930) (Prosthecochloris vibrioformis (strain DSM 265)): ispH (A4SGC0)
- Chloroherpeton thalassium (strain ATCC 35110 / GB-78): ispH (B3QSU2)
- Chromobacterium violaceum (strain ATCC 12472 / DSM 30191 / JCM 1249 / CCUG 213 / NBRC 12614 / NCIMB 9131 / NCTC 9757 / MK): ispH (Q7NS59)
- Chromohalobacter israelensis (strain ATCC BAA-138 / DSM 3043 / CIP 106854 / NCIMB 13768 / 1H11) (Chromohalobacter salexigens): ispH (Q1R0B2)
- Citrifermentans bemidjiense (strain ATCC BAA-1014 / DSM 16622 / JCM 12645 / Bem) (Geobacter bemidjiensis): ispH (B5E9S9)
- Citrobacter koseri (strain ATCC BAA-895 / CDC 4225-83 / SGSC4696): ispH (A8ALT3)
- Clostridioides difficile (strain 630) (Peptoclostridium difficile): ispH (Q187C6)
- Clostridium acetobutylicum (strain ATCC 824 / DSM 792 / JCM 1419 / IAM 19013 / LMG 5710 / NBRC 13948 / NRRL B-527 / VKM B-1787 / 2291 / W): ispH (Q97I09)
- Clostridium perfringens (strain 13 / Type A): ispH (P58675)
- Clostridium perfringens (strain ATCC 13124 / DSM 756 / JCM 1290 / NCIMB 6125 / NCTC 8237 / Type A): ispH (Q0TRF3)
- Clostridium perfringens (strain SM101 / Type A): ispH (Q0STT3)
- Clostridium tetani (strain Massachusetts / E88): ispH (Q895G2)
- Colwellia psychrerythraea (strain 34H / ATCC BAA-681) (Vibrio psychroerythus): ispH (Q486R1)
- Corynebacterium diphtheriae (strain ATCC 700971 / NCTC 13129 / Biotype gravis): ispH (Q6NI36)
- Corynebacterium efficiens (strain DSM 44549 / YS-314 / AJ 12310 / JCM 11189 / NBRC 100395): ispH (Q8FQP0)
- Corynebacterium glutamicum (strain ATCC 13032 / DSM 20300 / JCM 1318 / BCRC 11384 / CCUG 27702 / LMG 3730 / NBRC 12168 / NCIMB 10025 / NRRL B-2784 / 534): ispH (Q8NRM2)
- Corynebacterium glutamicum (strain R): ispH (A4QCY9)
- Crocosphaera subtropica (strain ATCC 51142 / BH68) (Cyanothece sp. (strain ATCC 51142)): ispH (B1WTZ2)
- Cronobacter sakazakii (strain ATCC BAA-894) (Enterobacter sakazakii): ispH (A7MIM0)
- Cutibacterium acnes (strain DSM 16379 / KPA171202) (Propionibacterium acnes): ispH (Q6AA89)
- Cyanothece sp. (strain PCC 7425 / ATCC 29141): ispH (B8HWD3)
- Cytophaga hutchinsonii (strain ATCC 33406 / DSM 1761 / CIP 103989 / NBRC 15051 / NCIMB 9469 / D465): ispH (Q11YY5)
- Dechloromonas aromatica (strain RCB): ispH (Q47BK8)
- Dehalococcoides mccartyi (strain ATCC BAA-2100 / JCM 16839 / KCTC 5957 / BAV1): ispH (A5FPY7)
- Dehalococcoides mccartyi (strain ATCC BAA-2266 / KCTC 15142 / 195) (Dehalococcoides ethenogenes (strain 195)): ispH (Q3Z6U4)
- Dehalococcoides mccartyi (strain CBDB1): ispH (Q3ZYL6)
- Deinococcus radiodurans (strain ATCC 13939 / DSM 20539 / JCM 16871 / CCUG 27074 / LMG 4051 / NBRC 15346 / NCIMB 9279 / VKM B-1422 / R1): ispH (Q9RSG0)
- Desulfotalea psychrophila (strain LSv54 / DSM 12343): ispH (Q6AL80)
- Desulfovibrio desulfuricans (strain ATCC 27774 / DSM 6949 / MB): ispH (B8J3G9)
- Dictyoglomus thermophilum (strain ATCC 35947 / DSM 3960 / H-6-12): ispH (B5YEC2)
- Dictyoglomus turgidum (strain DSM 6724 / Z-1310): ispH (B8E2T7)
- Dinoroseobacter shibae (strain DSM 16493 / NCIMB 14021 / DFL 12): ispH (A8LLC7)
- Ectopseudomonas mendocina (strain ymp) (Pseudomonas mendocina): ispH (A4XQV8)
- Edwardsiella ictaluri (strain 93-146): ispH (C5B7M7)
- Ehrlichia ruminantium (strain Gardel): ispH (Q5FFL5)
- Ehrlichia ruminantium (strain Welgevonden): ispH (Q5HB13)
- Ehrlichia sennetsu (strain ATCC VR-367 / Miyayama) (Neorickettsia sennetsu): ispH (Q2GDX3)
- Enterobacter sp. (strain 638): ispH (A4W6E4)
- Erwinia tasmaniensis (strain DSM 17950 / CFBP 7177 / CIP 109463 / NCPPB 4357 / Et1/99): ispH (B2VH04)
- Escherichia coli (strain 55989 / EAEC): ispH (B7L4F1)
- Escherichia coli (strain ATCC 8739 / DSM 1576 / NBRC 3972 / NCIMB 8545 / WDCM 00012 / Crooks): ispH (B1IRE6)
- Escherichia coli (strain K12 / DH10B): ispH (B1XBF4)
- Escherichia coli (strain K12 / MC4100 / BW2952): ispH (C4ZPV5)
- Escherichia coli (strain K12): ispH (P62623)
- Escherichia coli (strain SE11): ispH (B6HYX7)
- Escherichia coli (strain SMS-3-5 / SECEC): ispH (B1LFV9)
- Escherichia coli (strain UTI89 / UPEC): ispH (Q1RGH3)
- Escherichia coli O127:H6 (strain E2348/69 / EPEC): ispH (B7UI74)
- Escherichia coli O139:H28 (strain E24377A / ETEC): ispH (A7ZHB8)
- Escherichia coli O157:H7: ispH (P62625)
- Escherichia coli O157:H7 (strain EC4115 / EHEC): ispH (B5YYC1)
- Escherichia coli O17:K52:H18 (strain UMN026 / ExPEC): ispH (B7N7Q3)
- Escherichia coli O1:K1 / APEC: ispH (A1A777)
- Escherichia coli O45:K1 (strain S88 / ExPEC): ispH (B7MAE9)
- Escherichia coli O6:H1 (strain CFT073 / ATCC 700928 / UPEC): ispH (P62624)
- Escherichia coli O6:K15:H31 (strain 536 / UPEC): ispH (Q0TLW2)
- Escherichia coli O7:K1 (strain IAI39 / ExPEC): ispH (B7NHD3)
- Escherichia coli O8 (strain IAI1): ispH (B7M0C5)
- Escherichia coli O81 (strain ED1a): ispH (B7MNN4)
- Escherichia coli O9:H4 (strain HS): ispH (A7ZVX7)
- Escherichia fergusonii (strain ATCC 35469 / DSM 13698 / CCUG 18766 / IAM 14443 / JCM 21226 / LMG 7866 / NBRC 102419 / NCTC 12128 / CDC 0568-73): ispH (B7LVN5)
- Exiguobacterium artemiae (strain DSM 17290 / CCUG 55495 / CIP 109462 / JCM 13490 / 255-15) (Exiguobacterium sibiricum): ispH (B1YL84)
- Exiguobacterium sp. (strain ATCC BAA-1283 / AT1b): ispH (C4L3Z5)
- Francisella philomiragia subsp. philomiragia (strain ATCC 25017 / CCUG 19701 / FSC 153 / O#319-036): ispH (B0U064)
- Francisella tularensis subsp. holarctica (strain FTNF002-00 / FTA): ispH (A7NA22)
- Francisella tularensis subsp. holarctica (strain LVS): ispH (Q2A587)
- Francisella tularensis subsp. holarctica (strain OSU18): ispH (Q0BNK1)
- Francisella tularensis subsp. mediasiatica (strain FSC147): ispH (B2SES8)
- Francisella tularensis subsp. novicida (strain ATCC 15482 / CCUG 33449 / U112): ispH (A0Q4T9)
- Francisella tularensis subsp. tularensis (strain FSC 198): ispH (Q14I06)
- Francisella tularensis subsp. tularensis (strain SCHU S4 / Schu 4): ispH (Q5NGK4)
- Francisella tularensis subsp. tularensis (strain WY96-3418): ispH (A4IYW2)
- Fusobacterium nucleatum subsp. nucleatum (strain ATCC 25586 / DSM 15643 / BCRC 10681 / CIP 101130 / JCM 8532 / KCTC 2640 / LMG 13131 / VPI 4355): ispH (Q8RI52)
- Geobacillus kaustophilus (strain HTA426): ispH (Q5KX24)
- Geobacillus sp. (strain WCH70): ispH (C5D4R3)
- Geobacillus thermodenitrificans (strain NG80-2): ispH (A4IR05)
- Geobacter metallireducens (strain ATCC 53774 / DSM 7210 / GS-15): ispH (Q39XB6)
- Geobacter sp. (strain M21): ispH (C6E2B3)
- Geobacter sulfurreducens (strain ATCC 51573 / DSM 12127 / PCA): ispH (Q749Y8)
- Geotalea daltonii (strain DSM 22248 / JCM 15807 / FRC-32) (Geobacter daltonii): ispH (B9LZG4)
- Geotalea uraniireducens (strain Rf4) (Geobacter uraniireducens): ispH (A5GE10)
- Glaesserella parasuis serovar 5 (strain SH0165) (Haemophilus parasuis): ispH (B8F6E6)
- Gloeobacter violaceus (strain ATCC 29082 / PCC 7421): ispH (Q7NG74)
- Gloeothece citriformis (strain PCC 7424) (Cyanothece sp. (strain PCC 7424)): ispH (B7KEG3)
- Gluconobacter oxydans (strain 621H) (Gluconobacter suboxydans): ispH (Q5FUH7)
- Haemophilus ducreyi (strain 35000HP / ATCC 700724): ispH (Q7VPK4)
- Haemophilus influenzae (strain 86-028NP): ispH (Q4QLQ5)
- Haemophilus influenzae (strain ATCC 51907 / DSM 11121 / KW20 / Rd): ispH (P44976)
- Haemophilus influenzae (strain PittEE): ispH (A5UD69)
- Haemophilus influenzae (strain PittGG): ispH (A5UID9)
- Hahella chejuensis (strain KCTC 2396): ispH (Q2S9U2)
- Halalkalibacterium halodurans (strain ATCC BAA-125 / DSM 18197 / FERM 7344 / JCM 9153 / C-125) (Bacillus halodurans): ispH (Q9KD37)
- Hamiltonella defensa subsp. Acyrthosiphon pisum (strain 5AT): ispH (C4K4R2)
- Helicobacter hepaticus (strain ATCC 51449 / 3B1): ispH (Q7VJV5)
- Helicobacter pylori (strain ATCC 700392 / 26695) (Campylobacter pylori): ispH (P65185)
- Helicobacter pylori (strain HPAG1): ispH (Q1CSL3)
- Helicobacter pylori (strain J99 / ATCC 700824) (Campylobacter pylori J99): ispH (P65186)
- Helicobacter pylori (strain P12): ispH (B6JMP4)
- Helicobacter pylori (strain Shi470): ispH (B2UUG0)
- Histophilus somni (strain 2336) (Haemophilus somnus): ispH (B0UV08)
- Hyphomonas neptunium (strain ATCC 15444): ispH (Q0BYQ0)
- Idiomarina loihiensis (strain ATCC BAA-735 / DSM 15497 / L2-TR): ispH (Q5QZR7)
- Klebsiella pneumoniae subsp. pneumoniae (strain ATCC 700721 / MGH 78578): ispH (A6T4G3)
- Klebsiella variicola (strain 342) (Klebsiella pneumoniae): ispH (B5Y232)
- Kosmotoga olearia (strain ATCC BAA-1733 / DSM 21960 / TBF 19.5.1): ispH (C5CIU9)
- Leifsonia xyli subsp. xyli (strain CTCB07): ispH (Q6ADV0)
- Leptospira interrogans serogroup Icterohaemorrhagiae serovar Lai (strain 56601): ispH (Q8F3I3)
- Leptospira interrogans serogroup Icterohaemorrhagiae serovar copenhageni (strain Fiocruz L1-130): ispH (Q72S57)
- Listeria monocytogenes serotype 4b (strain CLIP80459): ispH (C1KV98)
- Listeria monocytogenes serotype 4b (strain F2365): ispH (Q71ZL9)
- Listeria monocytogenes serovar 1/2a (strain ATCC BAA-679 / EGD-e): ispH (P58676)
- Lysinibacillus sphaericus (strain C3-41): ispH (B1HTG5)
- Macrococcoides caseolyticum (strain JCSC5402) (Macrococcus caseolyticus): ispH (B9E6U8)
- Magnetococcus marinus (strain ATCC BAA-1437 / JCM 17883 / MC-1): ispH (A0LD71)
- Malacoplasma penetrans (strain HF-2) (Mycoplasma penetrans): ispH (Q8EWR9)
- Mannheimia succiniciproducens (strain KCTC 0769BP / MBEL55E): ispH (Q65RQ4)
- Marinobacter nauticus (strain ATCC 700491 / DSM 11845 / VT8) (Marinobacter aquaeolei): ispH (A1TYZ2)
- Mesorhizobium japonicum (strain LMG 29417 / CECT 9101 / MAFF 303099) (Mesorhizobium loti (strain MAFF 303099)): ispH (Q985W3)
- Methylibium petroleiphilum (strain ATCC BAA-1232 / LMG 22953 / PM1): ispH (A2SJA8)
- Methylocella silvestris (strain DSM 15510 / CIP 108128 / LMG 27833 / NCIMB 13906 / BL2): ispH (B8EQB9)
- Methylococcus capsulatus (strain ATCC 33009 / NCIMB 11132 / Bath): ispH (Q607E5)
- Microcystis aeruginosa (strain NIES-843 / IAM M-2473): ispH (B0JVA7)
- Mycobacterium bovis (strain ATCC BAA-935 / AF2122/97): ispH1 (P0A5I1), ispH2 (P0A5I3)
- Mycobacterium leprae (strain TN): ispH (Q9X781)
- Mycobacterium sp. (strain JLS): ispH (A3Q4N0)
- Mycobacterium sp. (strain KMS): ispH (A1UKL5)
- Mycobacterium sp. (strain MCS): ispH (Q1B4H4)
- Mycobacterium tuberculosis (strain ATCC 25618 / H37Rv): ispH1 (P9WKF9), ispH2 (P9WKG1)
- Mycobacterium tuberculosis (strain CDC 1551 / Oshkosh): ispH1 (P9WKF8), ispH2 (P9WKG0)
- Mycobacterium ulcerans (strain Agy99): ispH (A0PKQ3)
- Mycolicibacterium gilvum (strain PYR-GCK) (Mycobacterium gilvum (strain PYR-GCK)): ispH (A4T986)
- Mycolicibacterium paratuberculosis (strain ATCC BAA-968 / K-10) (Mycobacterium paratuberculosis): ispH (Q73WH6)
- Mycolicibacterium vanbaalenii (strain DSM 7251 / JCM 13017 / BCRC 16820 / KCTC 9966 / NRRL B-24157 / PYR-1) (Mycobacterium vanbaalenii): ispH (A1TE06)
- Nautilia profundicola (strain ATCC BAA-1463 / DSM 18972 / AmH): ispH (B9L9K5)
- Neisseria gonorrhoeae (strain ATCC 700825 / FA 1090): ispH (Q5FAF2)
- Neisseria gonorrhoeae (strain NCCP11945): ispH (B4RPZ2)
- Neisseria meningitidis serogroup A / serotype 4A (strain DSM 15465 / Z2491): ispH (P65191)
- Neisseria meningitidis serogroup B (strain ATCC BAA-335 / MC58): ispH (P65192)
- Neisseria meningitidis serogroup C (strain 053442): ispH (A9M1J9)
- Neisseria meningitidis serogroup C / serotype 2a (strain ATCC 700532 / DSM 15464 / FAM18): ispH (A1KS64)
- Nitratidesulfovibrio vulgaris (strain ATCC 29579 / DSM 644 / CCUG 34227 / NCIMB 8303 / VKM B-1760 / Hildenborough) (Desulfovibrio vulgaris): ispH (Q72G08)
- Nitratidesulfovibrio vulgaris (strain DP4) (Desulfovibrio vulgaris): ispH (A1VHK1)
- Nitratidesulfovibrio vulgaris (strain DSM 19637 / Miyazaki F) (Desulfovibrio vulgaris): ispH (B8DMK7)
- Nitratiruptor sp. (strain SB155-2): ispH (A6Q2R7)
- Nitrosomonas europaea (strain ATCC 19718 / CIP 103999 / KCTC 2705 / NBRC 14298): ispH (Q82WM1)
- Nocardia farcinica (strain IFM 10152): ispH (Q5YQ94)
- Nostoc punctiforme (strain ATCC 29133 / PCC 73102): ispH (B2IZV5)
- Nostoc sp. (strain PCC 7120 / SAG 25.82 / UTEX 2576): ispH (P58674)
- Oleidesulfovibrio alaskensis (strain ATCC BAA-1058 / DSM 17464 / G20) (Desulfovibrio alaskensis): ispH (Q316F5)
- Opitutus terrae (strain DSM 11246 / JCM 15787 / PB90-1): ispH (B1ZXD4)
- Oryza sativa subsp. japonica (Rice): ISPH (Q6AVG6)
- Parabacteroides distasonis (strain ATCC 8503 / DSM 20701 / CIP 104284 / JCM 5825 / NCTC 11152): ispH (A6LIB3)
- Paracoccus denitrificans (strain Pd 1222): ispH (A1B842)
- Parasynechococcus marenigrum (strain WH8102): ispH (Q7U9K4)
- Pasteurella multocida (strain Pm70): ispH (P57960)
- Pectobacterium atrosepticum (strain SCRI 1043 / ATCC BAA-672) (Erwinia carotovora subsp. atroseptica): ispH (Q6D0C6)
- Pectobacterium carotovorum subsp. carotovorum (strain PC1): ispH (C6DF01)
- Pelobacter propionicus (strain DSM 2379 / NBRC 103807 / OttBd1): ispH (A1ANP9)
- Pelodictyon phaeoclathratiforme (strain DSM 5477 / BU-1): ispH (B4SCU0)
- Petrotoga mobilis (strain DSM 10674 / SJ95): ispH (A9BGS3)
- Phenylobacterium zucineum (strain HLK1): ispH (B4R8T7)
- Phocaeicola vulgatus (strain ATCC 8482 / DSM 1447 / JCM 5826 / CCUG 4940 / NBRC 14291 / NCTC 11154) (Bacteroides vulgatus): ispH (A6L1P5)
- Photobacterium profundum (strain SS9): ispH (Q6LUK8)
- Photorhabdus laumondii subsp. laumondii (strain DSM 15139 / CIP 105565 / TT01) (Photorhabdus luminescens subsp. laumondii): ispH (Q7N8W9)
- Picosynechococcus sp. (strain ATCC 27264 / PCC 7002 / PR-6) (Agmenellum quadruplicatum): ispH (B1XPG7)
- Plasmodium falciparum (isolate 3D7): LytB (Q8I295)
- Polaromonas sp. (strain JS666 / ATCC BAA-500): ispH (Q12EY5)
- Porphyromonas gingivalis (strain ATCC BAA-308 / W83): ispH (Q7MWK6)
- Prochlorococcus marinus (strain AS9601): ispH (A2BP63)
- Prochlorococcus marinus (strain MIT 9211): ispH (A9BDN6)
- Prochlorococcus marinus (strain MIT 9301): ispH (A3PAY5)
- Prochlorococcus marinus (strain MIT 9303): ispH (A2CCK3)
- Prochlorococcus marinus (strain MIT 9312): ispH (Q31CR8)
- Prochlorococcus marinus (strain MIT 9313): ispH (Q7V4T7)
- Prochlorococcus marinus (strain MIT 9515): ispH (A2BUP5)
- Prochlorococcus marinus (strain NATL1A): ispH (A2C096)
- Prochlorococcus marinus (strain NATL2A): ispH (Q46HB0)
- Prochlorococcus marinus (strain SARG / CCMP1375 / SS120): ispH (Q7VDS2)
- Prochlorococcus marinus subsp. pastoris (strain CCMP1986 / NIES-2087 / MED4): ispH (Q7V329)
- Prosthecochloris aestuarii (strain DSM 271 / SK 413): ispH (B4S4X8)
- Proteus mirabilis (strain HI4320): ispH (B4F2T8)
- Protochlamydia amoebophila (strain UWE25): ispH (Q6MC97)
- Pseudoalteromonas atlantica (strain T6c / ATCC BAA-1087): ispH (Q15R07)
- Pseudoalteromonas translucida (strain TAC 125): ispH (Q3IE99)
- Pseudomonas aeruginosa (strain ATCC 15692 / DSM 22644 / CIP 104116 / JCM 14847 / LMG 12228 / 1C / PRS 101 / PAO1): ispH (Q9HVM7)
- Pseudomonas aeruginosa (strain LESB58): ispH (B7V0A0)
- Pseudomonas aeruginosa (strain UCBPP-PA14): ispH (Q02GC0)
- Pseudomonas entomophila (strain DSM 28517 / CCUG 61470 / CECT 7985 / L48): ispH (Q1I4S8)
- Pseudomonas fluorescens: ispH (P21864)
- Pseudomonas fluorescens (strain ATCC BAA-477 / NRRL B-23932 / Pf-5): ispH (Q4K5U7)
- Pseudomonas fluorescens (strain Pf0-1): ispH (Q3K6L8)
- Pseudomonas fluorescens (strain SBW25): ispH (C3KDX7)
- Pseudomonas putida (strain ATCC 47054 / DSM 6125 / CFBP 8728 / NCIMB 11950 / KT2440): ispH (Q88Q89)
- Pseudomonas putida (strain ATCC 700007 / DSM 6899 / JCM 31910 / BCRC 17059 / LMG 24140 / F1): ispH (A5VY55)
- Pseudomonas putida (strain GB-1): ispH (B0KM87)
- Pseudomonas putida (strain W619): ispH (B1JF80)
- Pseudomonas savastanoi pv. phaseolicola (strain 1448A / Race 6) (Pseudomonas syringae pv. phaseolicola (strain 1448A / Race 6)): ispH (Q48NK3)
- Pseudomonas syringae pv. syringae (strain B728a): ispH (Q4ZYJ1)
- Pseudomonas syringae pv. tomato (strain ATCC BAA-871 / DC3000): ispH (Q889E1)
- Pseudothermotoga lettingae (strain ATCC BAA-301 / DSM 14385 / NBRC 107922 / TMO) (Thermotoga lettingae): ispH (A8F7S0)
- Psychrobacter arcticus (strain DSM 17307 / VKM B-2377 / 273-4): ispH (Q4FQY8)
- Psychrobacter cryohalolentis (strain ATCC BAA-1226 / DSM 17306 / VKM B-2378 / K5): ispH (Q1Q974)
- Psychrobacter sp. (strain PRwf-1): ispH (A5WCZ2)
- Psychromonas ingrahamii (strain DSM 17664 / CCUG 51855 / 37): ispH (A1SZP0)
- Ralstonia nicotianae (strain ATCC BAA-1114 / GMI1000) (Ralstonia solanacearum): ispH (P58677)
- Rhizobium etli (strain CIAT 652): ispH (B3PSB9)
- Rhizobium johnstonii (strain DSM 114642 / LMG 32736 / 3841) (Rhizobium leguminosarum bv. viciae): ispH (Q1MKH8)
- Rhizobium leguminosarum bv. trifolii (strain WSM2304): ispH (B5ZSV9)
- Rhizobium meliloti (strain 1021) (Ensifer meliloti) (Sinorhizobium meliloti): ispH (Q92RG2)
- Rhizobium rhizogenes (strain K84 / ATCC BAA-868) (Agrobacterium radiobacter): ispH (B9JAQ2)
- Rhodococcus erythropolis (strain PR4 / NBRC 100887): ispH (C1A2V7)
- Rhodococcus jostii (strain RHA1): ispH (Q0S489)
- Rhodococcus opacus (strain B4): ispH (C1AYI4)
- Rhodopirellula baltica (strain DSM 10527 / NCIMB 13988 / SH1): ispH (Q7ULU1)
- Rhodopseudomonas palustris (strain ATCC BAA-98 / CGA009): ispH1 (Q6N3G0), ispH2 (Q6N1Y1)
- Rippkaea orientalis (strain PCC 8801 / RF-1) (Cyanothece sp. (strain PCC 8801)): ispH (B7K4V8)
- Roseobacter denitrificans (strain ATCC 33942 / OCh 114) (Erythrobacter sp. (strain OCh 114)) (Roseobacter denitrificans): ispH (Q16AJ6)
- Ruegeria pomeroyi (strain ATCC 700808 / DSM 15171 / DSS-3) (Silicibacter pomeroyi): ispH (Q5LNJ7)
- Ruegeria sp. (strain TM1040) (Silicibacter sp.): ispH (Q1GDG5)
- Ruthia magnifica subsp. Calyptogena magnifica: ispH (A1AXS1)
- Saccharophagus degradans (strain 2-40 / ATCC 43961 / DSM 17024): ispH (Q21HK6)
- Salmonella agona (strain SL483): ispH (B5F728)
- Salmonella arizonae (strain ATCC BAA-731 / CDC346-86 / RSK2980): ispH (A9MR43)
- Salmonella choleraesuis (strain SC-B67): ispH (Q57TL2)
- Salmonella dublin (strain CT_02021853): ispH (B5FHE3)
- Salmonella enteritidis PT4 (strain P125109): ispH (B5R1N9)
- Salmonella gallinarum (strain 287/91 / NCTC 13346): ispH (B5RG84)
- Salmonella heidelberg (strain SL476): ispH (B4TIE9)
- Salmonella newport (strain SL254): ispH (B4T6H5)
- Salmonella paratyphi A (strain AKU_12601): ispH (B5BLL3)
- Salmonella paratyphi A (strain ATCC 9150 / SARB42): ispH (Q5PKI4)
- Salmonella paratyphi B (strain ATCC BAA-1250 / SPB7): ispH (A9MYG8)
- Salmonella paratyphi C (strain RKS4594): ispH (C0Q4I9)
- Salmonella schwarzengrund (strain CVM19633): ispH (B4TWP0)
- Salmonella typhi: ispH (P58678)
- Salmonella typhimurium (strain LT2 / SGSC1412 / ATCC 700720): ispH (P58679)
- Serratia proteamaculans (strain 568): ispH (A8G9L7)
- Shewanella halifaxensis (strain HAW-EB4): ispH (B0TJB2)
- Shewanella oneidensis (strain ATCC 700550 / JCM 31522 / CIP 106686 / LMG 19005 / NCIMB 14063 / MR-1): ispH (Q8EBI7)
- Shewanella pealeana (strain ATCC 700345 / ANG-SQ1): ispH (A8H1H6)
- Shigella boydii serotype 18 (strain CDC 3083-94 / BS512): ispH (B2U248)
- Shigella boydii serotype 4 (strain Sb227): ispH (Q326J4)
- Shigella dysenteriae serotype 1 (strain Sd197): ispH (Q32K68)
- Shigella flexneri: ispH (Q7UDT8)
- Shigella flexneri serotype 5b (strain 8401): ispH (Q0T8G5)
- Shigella sonnei (strain Ss046): ispH (Q3Z5Y1)
- Shouchella clausii (strain KSM-K16) (Alkalihalobacillus clausii): ispH (Q5WHC6)
- Sodalis glossinidius (strain morsitans): ispH (Q2NVY3)
- Solidesulfovibrio magneticus (strain ATCC 700980 / DSM 13731 / RS-1) (Desulfovibrio magneticus): ispH (C4XUD2)
- Stenotrophomonas maltophilia (strain K279a): ispH (B2FU83)
- Stenotrophomonas maltophilia (strain R551-3): ispH (B4SP20)
- Streptomyces avermitilis (strain ATCC 31267 / DSM 46492 / JCM 5070 / NBRC 14893 / NCIMB 12804 / NRRL 8165 / MA-4680): ispH (Q82IE8)
- Streptomyces coelicolor (strain ATCC BAA-471 / A3(2) / M145): ispH (Q9FBM1)
- Streptomyces griseus subsp. griseus (strain JCM 4626 / CBS 651.72 / NBRC 13350 / KCC S-0626 / ISP 5235): ispH (B1W2D7)
- Sulfurimonas denitrificans (strain ATCC 33889 / DSM 1251) (Thiomicrospira denitrificans (strain ATCC 33889 / DSM 1251)): ispH (Q30S81)
- Sulfurovum sp. (strain NBC37-1): ispH (A6Q7P9)
- Symbiobacterium thermophilum (strain DSM 24528 / JCM 14929 / IAM 14863 / T): ispH (Q67QZ8)
- Synechococcus elongatus (strain ATCC 33912 / PCC 7942 / FACHB-805) (Anacystis nidulans R2): ispH (Q31S64)
- Synechococcus sp. (strain ATCC 27144 / PCC 6301 / SAUG 1402/1) (Anacystis nidulans): ispH (Q5N249)
- Synechococcus sp. (strain CC9311): ispH (Q0IDE5)
- Synechococcus sp. (strain CC9605): ispH (Q3AN10)
- Synechococcus sp. (strain CC9902): ispH (Q3B080)
- Synechococcus sp. (strain RCC307): ispH (A5GWG3)
- Synechococcus sp. (strain WH7803): ispH (A5GIF7)
- Synechocystis sp. (strain ATCC 27184 / PCC 6803 / Kazusa): ispH (Q55643)
- Syntrophotalea carbinolica (strain DSM 2380 / NBRC 103641 / GraBd1) (Pelobacter carbinolicus): ispH (Q3A3D3)
- Thermoanaerobacter pseudethanolicus (strain ATCC 33223 / 39E) (Clostridium thermohydrosulfuricum): ispH (B0K9L0)
- Thermoanaerobacter sp. (strain X514): ispH (B0K197)
- Thermosynechococcus vestitus (strain NIES-2133 / IAM M-273 / BP-1): ispH (Q8DK29)
- Thermotoga maritima (strain ATCC 43589 / DSM 3109 / JCM 10099 / NBRC 100826 / MSB8): ispH (Q9X1F7)
- Thermotoga neapolitana (strain ATCC 49049 / DSM 4359 / NBRC 107923 / NS-E): ispH (B9K8E2)
- Thermotoga petrophila (strain ATCC BAA-488 / DSM 13995 / JCM 10881 / RKU-1): ispH (A5IME1)
- Thermotoga sp. (strain RQ2): ispH (B1LBI2)
- Thermus thermophilus (strain ATCC 27634 / DSM 579 / HB8): ispH (Q5SMC8)
- Thermus thermophilus (strain ATCC BAA-163 / DSM 7039 / HB27): ispH (Q72G65)
- Thioalkalivibrio sulfidiphilus (strain HL-EbGR7): ispH (B8GQR4)
- Tolumonas auensis (strain DSM 9187 / NBRC 110442 / TA 4): ispH (C4LD10)
- Treponema denticola (strain ATCC 35405 / DSM 14222 / CIP 103919 / JCM 8153 / KCTC 15104): ispH (Q73NQ6)
- Treponema pallidum (strain DSM 117211 / Nichols): ispH (O83558)
- Treponema pallidum subsp. pallidum (strain SS14): ispH (B2S3D9)
- Trichlorobacter lovleyi (strain ATCC BAA-1151 / DSM 17278 / SZ) (Geobacter lovleyi): ispH (B3E441)
- Trichodesmium erythraeum (strain IMS101): ispH (Q10WA8)
- Trichormus variabilis (strain ATCC 29413 / PCC 7937) (Anabaena variabilis): ispH (Q3M8X6)
- Tropheryma whipplei (strain TW08/27) (Whipple's bacillus): ispH (Q83NB2)
- Tropheryma whipplei (strain Twist) (Whipple's bacillus): ispH (Q83MR9)
- Vesicomyosocius okutanii subsp. Calyptogena okutanii (strain HA): ispH (A5CVK1)
- Vibrio cholerae serotype O1 (strain ATCC 39315 / El Tor Inaba N16961): ispH (Q9KU44)
- Vibrio parahaemolyticus serotype O3:K6 (strain RIMD 2210633): ispH (Q87S87)
- Vibrio vulnificus (strain CMCP6): ispH (Q8DET0)
- Vibrio vulnificus (strain YJ016): ispH (Q7MNM5)
- Wigglesworthia glossinidia brevipalpis: ispH (Q8D2R2)
- Wolbachia pipientis subsp. Culex pipiens (strain wPip): ispH (B3CM01)
- Wolbachia pipientis wMel: ispH (Q73FQ1)
- Wolbachia sp. subsp. Brugia malayi (strain TRS): ispH (Q5GTN6)
- Wolbachia sp. subsp. Drosophila simulans (strain wRi): ispH (C0R4T5)
- Wolinella succinogenes (strain ATCC 29543 / DSM 1740 / CCUG 13145 / JCM 31913 / LMG 7466 / NCTC 11488 / FDC 602W) (Vibrio succinogenes): ispH (Q7M8Y6)
- Xanthomonas campestris pv. campestris (strain 8004): ispH (Q4US42)
- Xanthomonas campestris pv. campestris (strain ATCC 33913 / DSM 3586 / NCPPB 528 / LMG 568 / P 25): ispH (Q8PBG4)
- Xanthomonas campestris pv. campestris (strain B100): ispH (B0RY26)
- Xanthomonas citri pv. citri (strain 306): ispH (Q8PN17)
- Xanthomonas euvesicatoria pv. vesicatoria (strain 85-10) (Xanthomonas campestris pv. vesicatoria): ispH (Q3BW40)
- Xanthomonas oryzae pv. oryzae (strain KACC10331 / KXO85): ispH (Q5H2D9)
- Xanthomonas oryzae pv. oryzae (strain MAFF 311018): ispH (Q2P5A8)
- Xanthomonas oryzae pv. oryzae (strain PXO99A): ispH (B2STC6)
- Xylella fastidiosa (strain 9a5c): ispH (P65193)
- Xylella fastidiosa (strain M12): ispH (B0U3Q7)
- Xylella fastidiosa (strain M23): ispH (B2I6V0)
- Xylella fastidiosa (strain Temecula1 / ATCC 700964): ispH (P65194)
- Yersinia enterocolitica serotype O:8 / biotype 1B (strain NCTC 13174 / 8081): ispH (A1JJE4)
- Yersinia pestis: ispH (P58680)
- Yersinia pestis (strain Pestoides F): ispH (A4TQF0)
- Yersinia pestis bv. Antiqua (strain Angola): ispH (A9R005)
- Yersinia pestis bv. Antiqua (strain Antiqua): ispH (Q1C0J0)
- Yersinia pestis bv. Antiqua (strain Nepal516): ispH (Q1CMU8)
- Yersinia pseudotuberculosis serotype I (strain IP32953): ispH (Q66ES1)
- Yersinia pseudotuberculosis serotype IB (strain PB1/+): ispH (B2K3M9)
- Yersinia pseudotuberculosis serotype O:1b (strain IP 31758): ispH (A7FMD4)
- Yersinia pseudotuberculosis serotype O:3 (strain YPIII): ispH (B1JKZ5)
- Zymomonas mobilis subsp. mobilis (strain ATCC 31821 / ZM4 / CP4): ispH (Q5NP61)
